Reaction: 26-hydroxycholesterol (MNXM1363871) + NADP(+) (MNXM5) + H2O (WATER) = H(+) (MNXM1) + cholesterol (MNXM726122) + O2 (MNXM735438) + NADPH (MNXM738702)
Mass and charge balanced.
Compounds:
- 26-hydroxycholesterol (MNXM1363871; chebi:17703), C27H46O2, charge 0, SMILES CC(CO)CCC[C@@H](C)[C@H]1CC[C@H]2[C@@H]3CC=C4C[C@@H](O)CC[C@]4(C)[C@H]3CC[C@]12C
- NADP(+) (MNXM5; chebi:58349), C21H25N7O17P3, charge -3, SMILES NC(=O)C1=CC=C[N+]([C@@H]2O[C@H](COP(=O)([O-])OP(=O)([O-])OC[C@H]3O[C@@H](N4C=NC5=C4N=CN=C5N)[C@H](OP(=O)([O-])[O-])[C@@H]3O)[C@@H](O)[C@H]2O)=C1
- H2O (WATER; mnx:WATER), H2O, charge 0, SMILES [H]O[H]
- H(+) (MNXM1; mnx:PROTON), H, charge 1, SMILES [H+]
- cholesterol (MNXM726122; chebi:16113), C27H46O, charge 0, SMILES CC(C)CCC[C@@H](C)[C@H]1CC[C@H]2[C@@H]3CC=C4C[C@@H](O)CC[C@]4(C)[C@H]3CC[C@]12C
- O2 (MNXM735438; chebi:15379), O2, charge 0, SMILES O=O
- NADPH (MNXM738702; chebi:57783), C21H26N7O17P3, charge -4, SMILES NC(=O)C1=CN([C@@H]2O[C@H](COP(=O)([O-])OP(=O)([O-])OC[C@H]3O[C@@H](N4C=NC5=C4N=CN=C5N)[C@H](OP(=O)([O-])[O-])[C@@H]3O)[C@@H](O)[C@H]2O)C=CC1

The same reaction in each source database:
- BiGG: H2O H2O + Nicotinamide adenine dinucleotide phosphate + 27-Hydroxycholesterol = H+ + Nicotinamide adenine dinucleotide phosphate - reduced + O2 O2 + Chsterol c
- Rhea: cholesterol + NADPH + O2 + H(+) = 26-hydroxycholesterol + NADP(+) + H2O
- ModelSEED: NADPH + O2 + H+ + Cholesterol = H2O + NADP + 26-Hydroxycholesterol
- VMH: O2 + h + Nicotinamide adenine dinucleotide phosphate - reduced + cholesterol => Water + Nicotinamide adenine dinucleotide phosphate + 27-Hydroxycholesterol

Names: Cholestanetriol 26-Monooxygenase; Cholesterol 25-Hydroxylase; Cytochrome P450 27; cholesterol 26-hydroxylase; R08505
EC numbers: 1.14.13.15 (Transferred entry: 1.14.15.15)
Source identifiers: BiGG HMR_1762, BiGG HMR_1785, BiGG HMR_1786, BiGG P45027A1m, Rhea 43836, ModelSEED rxn14072, VMH HMR_1762
MetaNetX MNXR189763
